ASPH (Homo sapiens): relations recorded in HumanCyc
These relations were computed from reaction records, so a cited paper may support only one of the underlying steps.

ASPH catalyses a step that follows the step catalysed by ABAT; D2HGDH [PMID 15070399]; GOT1 [PMID 7460273, 27827456]; GOT1L1; GPT [PMID 1931970]; GPT2 [PMID 11863375]; IDH1 [PMID 15173171]; IDH2 [PMID 11969]; L2HGDH; PSAT1 [PMID 12633500].
ASPH controls consumption of 2-oxoglutarate(2-) [PMID 1378441, 1856229, 6688526].
ASPH controls production of 3-hydroxy-L-aspartate residue; succinate(2-) [PMID 1378441, 1856229, 6688526].